Neurogenic locus notch homolog protein 1 (gene NOTCH1, UniProt P46531, HMDBP02331, locus 9q34.3); also called Notch 1, Notch 1 extracellular truncation, Notch 1 intracellular domain, Translocation-associated notch protein TAN-1, hN1

Organism: Homo sapiens
Location: Notch 1 intracellular domain:Nucleus
General function: Involved in calcium ion binding
Specific function: Functions as a receptor for membrane-bound ligands Jagged1, Jagged2 and Delta1 to regulate cell-fate determination. Upon ligand activation through the released notch intracellular domain (NICD) it forms a transcriptional activator complex with RBP-J kappa and activates genes of the enhancer of split locus. Affects the implementation of differentiation, proliferation and apoptotic programs. May be important for normal lymphocyte function. In altered form, may contribute to transformation or progression in some T-cell neoplasms. Involved in the maturation of both CD4+ and CD8+ cells in the thymus. May be important for follicular differentiation and possibly cell fate selection within the follicle. During cerebellar development, may function as a receptor for neuronal DNER and may be involved in the differentiation of Bergmann glia
Domains: Ank (PF00023), EGF_CA (PF07645), EGF (PF00008), EGF_2 (PF07974), NOD (PF06816), NODP (PF07684), Notch (PF00066)

Associated metabolites:
Calcium

Gene Ontology:
Component: membrane part; membrane; intrinsic to membrane; integral to membrane; cell part
Function: cation binding; molecular transducer activity; receptor activity; ion binding; calcium ion binding; metal ion binding; signal transducer activity; binding
Process: cellular process; multicellular organismal development; biological regulation; regulation of biological process; regulation of metabolic process; regulation of macromolecule metabolic process; regulation of developmental process; regulation of gene expression; notch signaling pathway; cell differentiation; multicellular organismal process; signaling; signaling pathway; cell surface receptor linked signaling pathway; cellular developmental process; regulation of transcription, dna-dependent; regulation of transcription

References:
PMID 15164053, PMID 10079256, PMID 1831692, PMID 9590294, PMID 11101851, PMID 10734111, PMID 12370315, PMID 18628966, PMID 12795601, PMID 15576031, PMID 16011479, PMID 16530044, PMID 16025100